Reaction: S-adenosyl-L-homocysteine (MNXM1102167) + H(+) (MNXM1) + daunorubicin (MNXM734767) = S-adenosyl-L-methionine (MNXM1363767) + carminomycin (MNXM7151)
Mass and charge balanced.
Compounds:
- S-adenosyl-L-homocysteine (MNXM1102167; chebi:57856), C14H20N6O5S, charge 0, SMILES NC1=NC=NC2=C1N=CN2[C@@H]1O[C@H](CSCC[C@H]([NH3+])C(=O)[O-])[C@@H](O)[C@H]1O
- H(+) (MNXM1; mnx:PROTON), H, charge 1, SMILES [H+]
- daunorubicin (MNXM734767; chebi:64677), C27H30NO10, charge 1, SMILES COC1=C2C(=O)C3=C(O)C4=C(C[C@@](O)(C(C)=O)C[C@@H]4O[C@H]4C[C@H]([NH3+])[C@H](O)[C@H](C)O4)C(O)=C3C(=O)C2=CC=C1
- S-adenosyl-L-methionine (MNXM1363767; chebi:59789), C15H23N6O5S, charge 1, SMILES C[S+](CC[C@H]([NH3+])C(=O)[O-])C[C@H]1O[C@@H](N2C=NC3=C2N=CN=C3N)[C@H](O)[C@@H]1O
- carminomycin (MNXM7151; chebi:75730), C26H28NO10, charge 1, SMILES CC(=O)[C@]1(O)CC2=C(C(O)=C3C(=O)C4=C(O)C=CC=C4C(=O)C3=C2O)[C@@H](O[C@H]2C[C@H]([NH3+])[C@H](O)[C@H](C)O2)C1

The same reaction in each source database:
- KEGG: Carminomycin + S-Adenosyl-L-methionine <=> Daunorubicin + S-Adenosyl-L-homocysteine
- MetaCyc: S-adenosyl-L-methionine + carminomycin => daunorubicin + S-adenosyl-L-homocysteine + H+
- Rhea: carminomycin + S-adenosyl-L-methionine = daunorubicin + S-adenosyl-L-homocysteine + H(+)
- ModelSEED: S-Adenosyl-L-methionine + Carminomycin = S-Adenosyl-homocysteine + H+ + Daunomycin

Names: S-adenosyl-L-methionine:carminomycin 4-O-methyltransferase; carminomycin 4-O-methyltransferase
EC numbers: 2.1.1.292 (carminomycin 4-O-methyltransferase)
Source identifiers: KEGG R06693, MetaCyc RXN-14828, Rhea 38311, ModelSEED rxn39758
MetaNetX MNXR110459
